Coenzyme A biosynthesis bifunctional protein coaBC (coaBC, PA5320); also called DNA/pantothenate metabolism flavoprotein, Phosphopantothenoylcysteine decarboxylase, PPCDC, CoaC, Phosphopantothenate--cysteine ligase, CoaB, PPC synthetase, PPCS, Phosphopantothenoylcysteine synthase

Organism: Pseudomonas aeruginosa PAO1
General function: Involved in phosphopantothenate--cysteine ligase activity
Specific function: Catalyzes two steps in the biosynthesis of coenzyme A. In the first step cysteine is conjugated to 4'-phosphopantothenate to form 4-phosphopantothenoylcysteine, in the latter compound is decarboxylated to form 4'-phosphopantotheine

Metabolites
4'-phosphopantetheine; 4-Phosphopantothenoylcysteine; Adenosine monophosphate; Adenosine triphosphate; Carbon dioxide; Cytidine monophosphate; Cytidine triphosphate; D-4'-Phosphopantothenate; Hydrogen ion; L-Cysteine; Pantetheine 4'-phosphate; pantotheine 4'-phosphate; Pyrophosphate

Gene Ontology
Function: acid-amino acid ligase activity; binding; carbon-carbon lyase activity; carboxy-lyase activity; catalytic activity; FMN binding; ligase activity; ligase activity, forming carbon-nitrogen bonds; lyase activity; nucleotide binding; phosphopantothenate--cysteine ligase activity; phosphopantothenoylcysteine decarboxylase activity
Process: cellular metabolic process; coenzyme A biosynthetic process; coenzyme biosynthetic process; coenzyme catabolic process; coenzyme metabolic process; cofactor metabolic process; metabolic process; pantothenate catabolic process